Visualization of several parts of different pathway layouts of the iAF1260 model
An integrated network visualization framework towards metabolic engineering applications. Alberto Noronha, et al. BMC Bioinformatics. 2014;15(1):420. PMC4300605, F6

Visualization of several parts of different pathway layouts of the iAF1260 model. A simulation comparison of the wild-type simulation and a mutant that produces glycine, was performed, which allows the visualization of fluxes differences in both simulations. A part of central metabolism pathway, showing the inactivation of the phosphoenolpyruvate carboxylase (R_PPC); B another component of the central metabolism pathway showing the inactivation of the isocitrate lyase (R_ICL); C part of the alternate carbon souirces pathway that clearly shows an increase in flux for the mutant simulation. D part of the co-factor biosynthesis pathway showing the inactivation of the glycine cleavage (R_GLYCL); E and F parts of the nucleotide metabolism pathway and inactivation of the phosphoribosylglycinamide formyltransferase 2 (R_GART).
